Organism: Pseudomonas aeruginosa PAO1
Location: Cytoplasmic
General function: regulation of transcription, DNA-templated, phosphorelay signal transduction system
Specific function: DNA binding

Protein: two-component response regulator (irlR, PA4885)